Kcne3 (MGI:MGI:1891124)
Organism: Mus musculus
Type: Gene Ontology causal activity model

Annotated activities:
- Kcne3 has potassium channel activity [sequence similarity: PMID 10219239]
Other statements:
- Kcne3 (part of voltage-gated potassium channel complex) [sequence similarity: PMID 10219239]